MNXR148105: L-erythro-3,5-diaminohexanoate:NAD+ oxidoreductase (deaminating)

Reaction: NADH + H(+) + (5S)-5-amino-3-oxohexanoate + NH4(+) = (3S,5S)-3,5-diaminohexanoate + NAD(+) + H2O
Mass and charge balanced.
Compounds:
- NADH (MNXM10; chebi:57945), C21H27N7O14P2, charge -2, SMILES NC(=O)C1=CN([C@@H]2O[C@H](COP(=O)([O-])OP(=O)([O-])OC[C@H]3O[C@@H](N4C=NC5=C4N=CN=C5N)[C@H](O)[C@@H]3O)[C@@H](O)[C@H]2O)C=CC1
- H(+) (MNXM1; mnx:PROTON), H, charge 1, SMILES [H+]
- (5S)-5-amino-3-oxohexanoate (MNXM2894; chebi:58523), C6H11NO3, charge 0, SMILES C[C@H]([NH3+])CC(=O)CC(=O)[O-]
- NH4(+) (MNXM729302; chebi:28938), H4N, charge 1, SMILES [H][N+]([H])([H])[H]
- (3S,5S)-3,5-diaminohexanoate (MNXM731622; chebi:57436), C6H15N2O2, charge 1, SMILES C[C@H]([NH3+])C[C@H]([NH3+])CC(=O)[O-]
- NAD(+) (MNXM8; chebi:57540), C21H26N7O14P2, charge -1, SMILES NC(=O)C1=CC=C[N+]([C@@H]2O[C@H](COP(=O)([O-])OP(=O)([O-])OC[C@H]3O[C@@H](N4C=NC5=C4N=CN=C5N)[C@H](O)[C@@H]3O)[C@@H](O)[C@H]2O)=C1
- H2O (WATER; mnx:WATER), H2O, charge 0, SMILES [H]O[H]
EC numbers: 1.4.1.11 (L-erythro-3,5-diaminohexanoate dehydrogenase)

The same reaction in each source database:
- KEGG R03349 (L-erythro-3,5-diaminohexanoate:NAD+ oxidoreductase (deaminating)): (3S,5S)-3,5-Diaminohexanoate + H2O + NAD+ <=> (S)-5-Amino-3-oxohexanoic acid + Ammonia + NADH + H+
- MetaCyc 1.4.1.11-RXN: (3S,5S)-3,5-diaminohexanoate + NAD+ + H2O => H+ + (S)-5-amino-3-oxohexanoate + ammonium + NADH
- Rhea 19633: (3S,5S)-3,5-diaminohexanoate + NAD(+) + H2O = (5S)-5-amino-3-oxohexanoate + NH4(+) + NADH + H(+)
- ModelSEED rxn17239 (L-erythro-3,5-diaminohexanoate dehydrogenase; 1.4.1.11-RXN.c; L-3,5-diaminohexanoate dehydrogenase; L-erythro-3,5-diaminohexanoate:NAD+ oxidoreductase (deaminating)): H2O + NAD + (3S,5S)-3,5-diaminocaproate = NADH + NH3 + H+ + (S)-5-Amino-3-oxohexanoate
- ModelSEED rxn42348: H2O + NAD + (3S,5S)-3,5-diaminocaproate = NADH + H+ + (S)-5-Amino-3-oxohexanoate + NH4+
- VMH 35DACAPDH: Water + Nicotinamide adenine dinucleotide + (3S,5S)-3,5-Diaminocaproate => 2 h + Nicotinamide adenine dinucleotide - reduced + Ammonium + 3-keto-5-aminohexanoate
